Curated chemical-gene interactions, Comparative Toxicogenomics Database
Organism: Xeropicta derbentina

Interactions in context:
- the compound inhibits the reaction [Dichlorvos results in decreased activity of ACHE protein] (PMID 18775593)
- the compound inhibits the reaction [O,O-diethyl O-3,5,6-trichloro-2-pyridyl phosphate results in decreased activity of ACHE protein] (PMID 18775593)

Compound: pralidoxime (MeSH C028797)
